Intu (MGI:MGI:2443752)
GO-CAM causal activity model. Organism: Mus musculus.

Annotated activities:
- Intu acts causally upstream of or within spinal cord dorsal/ventral patterning [mutant phenotype: PMID 21761479]
- Intu acts causally upstream of or within neural tube development (occurs in embryo) [mutant phenotype: PMID 25774014]
- Intu acts causally upstream of or within regulation of ossification (occurs in embryo) [mutant phenotype: PMID 25774014]
- Intu acts causally upstream of or within negative regulation of keratinocyte proliferation [mutant phenotype: PMID 22935613]
- Intu acts causally upstream of or within negative regulation of cell division [mutant phenotype: PMID 22935613]
- Intu acts causally upstream of or within cilium assembly (occurs in metanephros) [mutant phenotype: PMID 25774014]
- Intu acts causally upstream of or within positive regulation of smoothened signaling pathway [mutant phenotype: PMID 22935613]
- Intu acts causally upstream of or within non-motile cilium assembly (occurs in hair follicle; occurs in keratinocyte) [mutant phenotype: PMID 22935613]
- Intu acts causally upstream of or within motile cilium assembly (occurs in node) [mutant phenotype: PMID 25774014]
- Intu acts causally upstream of or within regulation of smoothened signaling pathway (occurs in embryo) [mutant phenotype: PMID 25774014]
- Intu acts causally upstream of or within hair follicle morphogenesis [mutant phenotype: PMID 22935613]
- Intu acts causally upstream of or within cilium assembly (occurs in neural tube) [mutant phenotype: PMID 25774014]
- Intu acts causally upstream of or within embryonic digit morphogenesis (occurs in forelimb) [mutant phenotype: PMID 25774014]
- Intu acts causally upstream of or within non-motile cilium assembly (occurs in keratinocyte) [mutant phenotype: PMID 28459465]
- Intu acts causally upstream of or within keratinocyte differentiation (occurs in hair follicle) [mutant phenotype: PMID 22935613]
- Intu has protein binding; input Cplane1 [physical interaction: PMID 27158779]